Category: angiotensin
Organism: Homo sapiens
Source: HGNC, functional category of intercellular communication
Parent category: receptor

Members (2):
AGTR1, AGTR2